# Transferred to 1.14.14.109
EC 1.14.13.139
Class: Oxidoreductases > Acting on paired donors, with incorporation or reduction of molecular oxygen > With NADH or NADPH as one donor, and incorporation of one atom of oxygen into the other donor

Comment
* Transferred entry: 3-hydroxyindolin-2-one monooxygenase. Now EC 1.14.14.109, 3-hydroxyindolin-2-one monooxygenase

History
* EC 1.14.13.139 created 2012, deleted 2018
